Pathway: fatty acid biosynthesis
Organism: Aspergillus oryzae (strain ATCC 42149 / RIB 40) (Yellow koji mold)

Class: Lipid metabolism

Member: Very-long-chain 3-oxoacyl-CoA reductase, gene AO090026000492, UniProt Q2UET3, EC 1.1.1.330
  a very-long-chain (3R)-3-hydroxyacyl-CoA + NADP(+) = a very-long-chain 3-oxoacyl-CoA + NADPH + H(+) [RHEA:48680]
  Location: Endoplasmic reticulum membrane; Single-pass membrane protein
  Evidence for the pathway: by similarity
